pucR regulon
Bacillus subtilis subsp. subtilis str. 168, Abasy Atlas

Regulator gene: BSU32420, transcriptional regulator of the purine degradation operon

Activated targets (13):
- ureB (BSU36650), urease subunit beta: weak evidence
- ureC (BSU36640), urease subunit alpha: weak evidence
- pucB (BSU32500), purine catabolism protein PucB: weak evidence
- ureA (BSU36660), urease subunit gamma: weak evidence
- pucD (BSU32480), xanthine dehydrogenase subunit D: weak evidence
- allB (BSU32410), allantoinase: weak evidence
- pucF (BSU32530), allantoate amidohydrolase: weak evidence
- pucA (BSU32510), xanthine dehydrogenase subunit A: weak evidence
- pucI (BSU36470), allantoin permease: weak evidence
- pucG (BSU32520), purine catabolism protein PucG: weak evidence
- pucC (BSU32490), xanthine dehydrogenase subunit C: weak evidence
- guaD (BSU13170), guanine deaminase: weak evidence
- pucE (BSU32470), xanthine dehydrogenase subunit E: weak evidence

Repressed targets (5):
- pucJ (BSU32430), uric acid permease PucJ: weak evidence
- pucK (BSU32440), uric acid permease PucK: weak evidence
- pucL (BSU32450), urate oxidase with peroxide reductase N-terminal domain: weak evidence
- pucM (BSU32460), 5-hydroxyisourate hydrolase: weak evidence
- pucR (BSU32420), purine catabolism regulatory protein: weak evidence
